The trafficking of NMDA receptors at the corticostriatal synapse
Dopamine D1 Receptor-Dependent Trafficking of Striatal NMDA Glutamate Receptors to the Postsynaptic Membrane. Anthone W. Dunah, et al. J Neurosci. 2001 Aug 1;21(15):5546-5558. PMC6762635, Fig. 11

Model for the trafficking of NMDA receptors at the corticostriatal synapse. Illustrated is a dendritic spine of a striatal projection neuron receiving input from a cortical axon, using glutamate as a transmitter (Glu) at the head of the spine, and from a nigrostriatal axon, using dopamine (DA) as a transmitter and forming a synapse on the shaft of the spine. The effects of glutamate are mediated by NMDA, AMPA, and metabotropic glutamate receptors (mGluR). These are linked to each other and to additional signaling molecules via the proteins of the postsynaptic density (PSD). Dopaminergic inputs are mediated by the dopamine D1 and D2 receptors. These receptors have reciprocal effects on the formation of cAMP by adenylyl cyclase (AC), but most striatal neurons express a preponderance of a single dopamine receptor type, depending on whether they contribute to the direct or indirect pathways. In addition to the NMDA receptors that are present at the excitatory synapse, our data suggest that there is a pool of assembled receptors within intracellular vesicular compartments. The vesicle-associated receptors are characterized by the absence of tyrosine (Y) phosphorylation of the NR2A and NR2B subunits. Activation of dopamine D1 receptors leads (via mechanisms that are not well defined) to tyrosine phosphorylation of the vesicular NMDA receptor subunits by a tyrosine kinase [perhaps a member of the src family reported to phosphorylate NMDA subunits at tyrosine residues ()] and insertion of the receptors into the synaptic membrane. There is also a tonically active tyrosine phosphatase, which may be a member of the STEP family. The diagram also illustrates the serine (S) phosphorylation of the NR1 subunit, which is regulated both by the direct action of cAMP on protein kinase A (PKA) as well as by the DARPP-32 pathway; phosphorylation of DARPP-32 by PKA inhibits the dephosphorylation of NR1 by protein phosphatase-1 (PP-1; ). Although protein kinase C has been reported to modulate the trafficking of NMDA receptors (), the precise role of cAMP in the phosphorylation of NMDA subunits at tyrosine residues is not known. At present it is also uncertain whether serine phosphorylation plays a role in the trafficking of NMDA receptors at the corticostriatal synapse.
